RAD51: innate immunity interactions
Curated in InnateDB. Organism: Homo sapiens.

- Complex of 7 interactors (physical association). anti tag coimmunoprecipitation, embryonic kidney cell line, PMID 14636569
- RAD51 interacts with EGR1 (physical association; RAD51 dna). chromatin immunoprecipitation array, monocyte, peripheral blood, PMID 19374776